DTMP biosynthesis via salvage pathway in Salmonella gallinarum (strain 287/91 / NCTC 13346)

Class: Pyrimidine metabolism

Sub-pathway: dTMP from thymine
Step 1 of 2: Thymidine phosphorylase, gene deoA (SG4394), UniProt B5R9V0, EC 2.4.2.4
  thymidine + phosphate = 2-deoxy-alpha-D-ribose 1-phosphate + thymine [RHEA:16037]
  Evidence for the pathway: by sequence model
